The TMEM132 (TMEM132) Family (TC 8.A.143)
=========================================

Transporter Classification Database family. Class 8: Accessory Factors Involved in Transport; subclass 8.A: Auxiliary transport proteins.

The TMEM132 (TMEM132) Family

TMEM132 genes can be mutated to cause non-syndromic hearing loss, panic disorder and cancer. The full domain architecture of human TMEM132 family proteins, solved using in-depth sequence and structural analysis reveal them to be five previously unappreciated cell adhesion molecules whose domain architecture has an early holozoan origin prior to the emergence of choanoflagellates and metazoa. The extra-cellular portions of TMEM132 proteins contain five conserved domains including three tandem immunoglobulin domains, and a cohesin domain homologue, the first such domain found in animals. Thus a cellular adhesion function for the TMEM132 family, connecting the extracellular medium with the intracellular actin cytoskeleton has been suggested (Sanchez-Pulido and Ponting 2018). These proteins are large (~ 1000 residues) and have two TMSs, one at the N-terminus, and one near the C-terminus. Hair cell alpha9alpha10 nicotinic acetylcholine receptor functional expression is regulated by ligand binding and deafness gene products (Gu et al. 2020; see next paragraph).

Auditory hair cells receive olivocochlear efferent innervation, which refines tonotopic mapping, improves sound discrimination, and mitigates acoustic trauma. The olivocochlear synapse involves α9α10nAChRs which assemble in hair cells only coincident with cholinergic innervation and do not express in recombinant mammalian cell lines. Genome-wide screening determined that assembly and surface expression of α9α10 require ligand binding. Ion channel function additionally demands an auxiliary subunit, which can be transmembrane inner ear (TMIE) or TMEM132e (Gu et al. 2020). Both of these single-pass transmembrane proteins are enriched in hair cells and underlie nonsyndromic human deafness. Inner hair cells from TMIE mutant mice show altered postsynaptic α9α10 function and retain α9α10-mediated transmission beyond the second postnatal week associated with abnormally persistent cholinergic innervation. Thus, the mechanism links cholinergic input with α9α10 assembly, identifies functions for human deafness genes TMIE/TMEM132e, and enables drug discovery for this elusive nAChR implicated in prevalent auditory disorders (Gu et al. 2020).